RHEA:81047: dopamine + S-adenosyl-L-methionine = 4-methoxytyramine + S-adenosyl-L-homocysteine + H(+)

Left side:
- dopamine [dopaminium(1+)]: CHEBI:59905; formula C8H12NO2, charge 1; SMILES [NH3+]CCc1ccc(O)c(O)c1
- S-adenosyl-L-methionine [S-adenosyl-L-methionine zwitterion]: CHEBI:59789; formula C15H23N6O5S, charge 1; SMILES C[S+](CC[C@H]([NH3+])C(=O)[O-])C[C@H]1O[C@@H](n2cnc3c(N)ncnc32)[C@H](O)[C@@H]1O
Right side:
- 4-methoxytyramine [4-methoxytyraminium]: CHEBI:192993; formula C9H14NO2, charge 1; SMILES COc1ccc(CC[NH3+])cc1O
- S-adenosyl-L-homocysteine [S-adenosyl-L-homocysteine zwitterion]: CHEBI:57856; formula C14H20N6O5S, charge 0; SMILES Nc1ncnc2c1ncn2[C@@H]1O[C@H](CSCC[C@H]([NH3+])C(=O)[O-])[C@@H](O)[C@H]1O
- H(+) [hydron]: CHEBI:15378; formula H, charge 1; SMILES [H+]
Reaction SMILES (left to right): [NH3+]CCC1=CC=C(O)C(O)=C1.C[S+](CC[C@H]([NH3+])C(=O)[O-])C[C@H]1O[C@@H](N2C=NC3=C2N=CN=C3N)[C@H](O)[C@@H]1O>>COC1=C(O)C=C(CC[NH3+])C=C1.NC1=NC=NC2=C1N=CN2[C@@H]1O[C@H](CSCC[C@H]([NH3+])C(=O)[O-])[C@@H](O)[C@H]1O.[H+]
Status: approved, chemically balanced.

Enzymes curated in Swiss-Prot (4 proteins, 1 organisms):
- Lophophora williamsii (Peyote) (Echinocactus williamsii): OMT12, O-methyltransferase 12 (A0AA51Z0J6; physiological direction left-to-right; experimental; PMID:37675639); OMT16, O-methyltransferase 16 (A0AA51Z3S7; physiological direction left-to-right; experimental; PMID:37675639); OMT10, O-methyltransferase 10 (P0DXJ7; physiological direction left-to-right; experimental; PMID:38835170); OMT11, O-methyltransferase 11 (P0DXJ8; physiological direction left-to-right; experimental; PMID:38835170)

Literature: PMID:37675639, PMID:38835170
